# MUC1
Organism: Homo sapiens
Protein name: Mucin-1

Receptors in cell-cell communication lists:
1. SIGLEC9 (Sialic acid-binding Ig-like lectin 9): listed by ConnectomeDB2025, LIANA consensus, NicheNet v2, connectomeDB2020; secreted ligand; PMID 27595232
2. ICAM1 (Intercellular adhesion molecule 1): listed by ConnectomeDB2025; PMID 22866263